MNXR167334: reaction in the MetaNetX namespace

Reaction: a 1-acyl-sn-glycero-3-phosphoethanolamine (MNXM1107784) + (9Z,12Z)-octadecadienoyl-CoA (MNXM735506) = 1-acyl-2-(9Z,12Z)-octadecadienoyl-sn-glycero-3-phosphoethanolamine (MNXM146784) + CoA (MNXM727276)
Not balanced or not checked.
Compounds:
- a 1-acyl-sn-glycero-3-phosphoethanolamine (MNXM1107784; chebi:64381), C6H13NO7P*, charge 0, SMILES [*]C(=O)OC[C@@H](O)COP(=O)([O-])OCC[NH3+]
- (9Z,12Z)-octadecadienoyl-CoA (MNXM735506; chebi:57383), C39H62N7O17P3S, charge -4, SMILES CCCCC/C=C\C/C=C\CCCCCCCC(=O)SCCNC(=O)CCNC(=O)[C@H](O)C(C)(C)COP(=O)([O-])OP(=O)([O-])OC[C@H]1O[C@@H](N2C=NC3=C2N=CN=C3N)[C@H](O)[C@@H]1OP(=O)([O-])[O-]
- 1-acyl-2-(9Z,12Z)-octadecadienoyl-sn-glycero-3-phosphoethanolamine (MNXM146784; chebi:75069), C24H43NO8P*, charge 0, SMILES [*]C(=O)OC[C@H](COP(=O)([O-])OCC[NH3+])OC(=O)CCCCCCC/C=C\C/C=C\CCCCC
- CoA (MNXM727276; chebi:57287), C21H32N7O16P3S, charge -4, SMILES CC(C)(COP(=O)([O-])OP(=O)([O-])OC[C@H]1O[C@@H](N2C=NC3=C2N=CN=C3N)[C@H](O)[C@@H]1OP(=O)([O-])[O-])[C@@H](O)C(=O)NCCC(=O)NCCS

The same reaction in each source database:
- Rhea 37579: a 1-acyl-sn-glycero-3-phosphoethanolamine + (9Z,12Z)-octadecadienoyl-CoA = 1-acyl-2-(9Z,12Z)-octadecadienoyl-sn-glycero-3-phosphoethanolamine + CoA
